Pathway figure: DAMP signaling networks: from receptors to diverse pathophysiological functions
Paper: DAMP signaling networks: from receptors to diverse pathophysiological functions. Ruochan Chen, et al. J Adv Res. 2026 May;83(NA). PMC13131529, F2
Candidate Homo sapiens genes, from OCR of the figure and alias matching: HMGB1, PGLYRP1, FPR1, C5AR2, FPR2, CASR, TREM1, TREM2, CCL2, SYK, FPR3, AGER, NLRP3, STAT3, CDC42, RAC1, LPA, IAPP

Caption: Non-PRR-mediated DAMP sensing and signaling pathways This figure delineates the sensing and signaling transduction cascades orchestrated by the four principal classes of non-PRRs: (A) GPCRs, a diverse group, encompass complement receptors (C5aR1, C5aR2, C3aR), N-FPRs that primarily discern both endogenously N-formylated and unmodified peptides (FPR1, FPR2, FPR3), along with extracellular Ca2+-sensing receptors (CaSRs and GPRC6A). Upon specific ligand recognition, these receptors initiate a cascade of inflammatory pathway activations, ultimately fostering the inflammatory response. (B) TREMs, notably TREM1 and TREM2, are innate immune receptors residing on the cellular surface and are members of the immunoglobulin variable domain receptor superfamily, contributing to the body’s natural defense mechanisms. (C) AGER, a multifunctional receptor, exhibits the remarkable ability to bind a broad spectrum of endogenous ligands, ranging from AGEs and non-AGE ligands such as HMGB1, lysophosphatidic acid, phosphatidylserine, complement protein C1q, islet amyloid polypeptide, S100s, Aβ40 and Aβ42, and even DNA. (D) Ion channels can be broadly categorized into two types: TRP channels and P2XR, both of which play pivotal roles in cellular function. In inflammatory contexts, diverse DAMPs can activate specific non-PRRs, which in turn triggers a cascade of downstream signaling events leading to the activation of nuclear transcription factors. This intricate crosstalk between non-PRRs and their signaling cascades is fundamental to the development and progression of numerous pathological conditions
